Branched Chain Amino Acid Degradation Regulons in Methanococcus maripaludis
Subsystem of Richards2016 - Genome-scale metabolic reconstruction of Methanococcus maripaludis (iMR539) (BioModels BIOMD0000001099), a genome-scale metabolic model of Methanococcus maripaludis. It holds 2 reactions and 2 genes.

1. Acetoacetate:CoA ligase (AMP-forming) (rxn00988[c0]), EC 6.2.1.16
   H+ + CoA + ATP + Acetoacetate → PPi + AMP + Acetoacetyl-CoA  (cytosol)
   Genes: MMP0566

2. Acetyl-CoA:acetyl-CoA C-acetyltransferase (rxn00178[c0]), EC 2.3.1.16, 2.3.1.9
   2 Acetyl-CoA → CoA + Acetoacetyl-CoA  (cytosol)
   Genes: MMP1212

Genes: MMP0566, MMP1212